CORO2A (coronin, actin binding protein, 2A)
Signalling relations curated in SPIKE. Organism: Homo sapiens.

Upstream: MYC inhibits (-) CORO2A by transcription regulation. MYC putative target genes [Zeller 2006, PMID 17093053]